a beta-D-galactoside + UDP-N-acetyl-alpha-D-glucosamine = an N-acetyl-alpha-D-glucosaminyl-(1->4)-beta-D-galactosyl derivative + UDP + H(+)
Rhea reaction RHEA:85983

Participants:
- a beta-D-galactoside [β-D-galactoside]: CHEBI:28034; formula C6H11O6R, charge 0; SMILES [1*]O[C@@H]1O[C@H](CO)[C@H](O)[C@H](O)[C@H]1O
- UDP-N-acetyl-alpha-D-glucosamine [UDP-N-acetyl-α-D-glucosamine(2−)]: CHEBI:57705; formula C17H25N3O17P2, charge -2; SMILES CC(=O)N[C@H]1[C@@H](OP(=O)([O-])OP(=O)([O-])OC[C@H]2O[C@@H](n3ccc(=O)[nH]c3=O)[C@H](O)[C@@H]2O)O[C@H](CO)[C@@H](O)[C@@H]1O
- an N-acetyl-alpha-D-glucosaminyl-(1->4)-beta-D-galactosyl derivative [N-acetyl-α-D-glucosaminyl-(1→4)-β-D-galactoside]: CHEBI:235336; formula C14H24NO11R, charge 0; SMILES *O[C@@H]1O[C@H](CO)[C@H](O[C@H]2O[C@H](CO)[C@@H](O)[C@H](O)[C@H]2NC(C)=O)[C@H](O)[C@H]1O
- UDP [UDP(3−)]: CHEBI:58223; formula C9H11N2O12P2, charge -3; SMILES O=c1ccn([C@@H]2O[C@H](COP(=O)([O-])OP(=O)([O-])[O-])[C@@H](O)[C@H]2O)c(=O)[nH]1
- H(+) [hydron]: CHEBI:15378; formula H, charge 1; SMILES [H+]
Reaction SMILES (left to right): [1*]O[C@@H]1O[C@H](CO)[C@H](O)[C@H](O)[C@H]1O.CC(=O)N[C@H]1[C@@H](OP(=O)([O-])OP(=O)([O-])OC[C@H]2O[C@@H](N3C=CC(=O)NC3=O)[C@H](O)[C@@H]2O)O[C@H](CO)[C@@H](O)[C@@H]1O>>*O[C@@H]1O[C@H](CO)[C@H](O[C@H]2O[C@H](CO)[C@@H](O)[C@H](O)[C@H]2NC(C)=O)[C@H](O)[C@H]1O.O=C1C=CN([C@@H]2O[C@H](COP(=O)([O-])OP(=O)([O-])[O-])[C@@H](O)[C@H]2O)C(=O)N1.[H+]
Status: approved, chemically balanced.
General form of 4 reaction(s):
- a 3-O-{beta-D-galactosyl-(1->3)-[N-acetyl-beta-D-glucosaminyl-(1->6)]-N-acetyl-alpha-D-galactosaminyl}-L-threonyl-[protein] + UDP-N-acetyl-alpha-D-glucosamine = a 3-O-{alpha-D-GlcNAc-(1->4)-beta-D-Gal-(1->3)-[beta-D-GlcNAc-(1->6)]-alpha-D-GalNAc}-L-threonyl-[protein] + UDP + H(+) (RHEA:86035)
- a 3-O-{beta-D-Gal-(1->3)-[beta-D-Gal-(1->4)-beta-D-GlcNAc-(1->6)]-alpha-D-GalNAc}-L-threonyl-[protein] + 2 UDP-N-acetyl-alpha-D-glucosamine = a 3-O-{alpha-D-GlcNAc-(1->4)-beta-D-Gal-(1->3)-[alpha-D-GlcNAc-(1->4)-beta-D-Gal-(1->4)-beta-D-GlcNAc-(1->6)]-alpha-D-GalNAc}-L-threonyl-[protein] + 2 UDP + 2 H(+) (RHEA:86039)
- a 3-O-{beta-D-Gal-(1->3)-[beta-D-Gal-(1->4)-beta-D-GlcNAc-(1->6)]-alpha-D-GalNAc}-L-seryl-[protein] + 2 UDP-N-acetyl-alpha-D-glucosamine = a 3-O-{alpha-D-GlcNAc-(1->4)-beta-D-Gal-(1->3)-[alpha-D-GlcNAc-(1->4)-beta-D-Gal-(1->4)-beta-D-GlcNAc-(1->6)]-alpha-D-GalNAc}-L-seryl-[protein] + 2 UDP + 2 H(+) (RHEA:86043)
- 3-O-{beta-D-galactosyl-(1->3)-[N-acetyl-beta-D-glucosaminyl-(1->6)]-N-acetyl-alpha-D-galactosaminyl}-L-seryl-[protein] + UDP-N-acetyl-alpha-D-glucosamine = a 3-O-{alpha-D-GlcNAc-(1->4)-beta-D-Gal-(1->3)-[beta-D-GlcNAc-(1->6)]-alpha-D-GalNAc}-L-seryl-[protein] + UDP + H(+) (RHEA:86059)

Enzymes curated in Swiss-Prot (2 proteins, 2 organisms):
- Homo sapiens (Human): A4GNT, Alpha-1,4-N-acetylglucosaminyltransferase (Q9UNA3; physiological direction left-to-right; experimental; PMID:10430883)
- Mus musculus (Mouse): A4gnt, Alpha-1,4-N-acetylglucosaminyltransferase (Q14BT6; physiological direction left-to-right; by similarity)

Literature: PMID:10430883
